MEOX2 (Homo sapiens): relations recorded in Comparative Toxicogenomics Database

MEOX2 is affected by 17beta-estradiol [PMID 25878060]; 2,3,7,8-tetrachlorodibenzodioxine [PMID 22298810, 24058054]; 4,4'-sulfonyldiphenol [PMID 31601247]; Mercury [PMID 16823088]; N-methyl-4-phenylpyridinium [PMID 24810058]; S-(1,2-dichlorovinyl)-L-cysteine [PMID 35811015]; Zinc deficiency [PMID 16979875]; aflatoxin B1 [PMID 27153756]; all-trans-retinoic acid [PMID 21934132]; benzo[a]pyrene [PMID 27901495, 32234424]; bisphenol A [PMID 31601247]; dioxygen [PMID 26516004]; lipopolysaccharide [PMID 35811015]; melphalan [PMID 22363485]; paracetamol [PMID 22230336]; phorbol 13-acetate 12-myristate [PMID 16979875]; rofecoxib [PMID 17070997].